Pathway figure: Neural pathway for habituation in response to odors
Paper: EFFECTS OF MUTANT DROSOPHILA K+ CHANNEL SUBUNITS ON HABITUATION OF THE OLFACTORY JUMP RESPONSE. M. A. JOINER, et al. J Neurogenet. ;21(1-2):45-58. PMC3045562, Figure 1
Possible Homo sapiens genes, matched automatically to the figure's text: AN, MB, AGT, TG

Caption: Neural pathway for habituation in response to odors. Flies tested in the olfactory-jump habituation receive an odor stimulus through the third antennal segment (A). Sensory neurons project via the antennal nerve (AN) to the antennal glomeruli (AG) (for a review of the olfactory system see ). The antennal glomeruli tract (AGT) projects from the AG, however, the specific neural tracts downstream of this are not well defined. The mushroom bodies (MB) are involved in olfactory learning and receive olfactory information via the AGT that projects to the calyx (C) (; ; ). The AGT sends dendrites into the lateral protocerebrum (LP). Further, cross-modal connections occur between the olfactory system and visual inputs, which may interact in the LP (). The olfactory jump response uses an alternate neural fiber (ANF) to the giant fiber (GF) for the neural pathway downstream of the central brain (). Chemical synapses between the ANF and interacting motor neurons (Mn) are indicated by opposing triangles. The TTMn project to the muscle affecting the mesothoracic legs, while the DLMn, DVMn and paMn are involved in different aspects of wing muscle depression and lift (). r = retina, CCp = central complex, CCn = cervical connective.
